One lipid class (a kind of alpha-D-galactosyl-(1->3)-[alpha-L-fucosyl-(1->2)]-beta-D-galactosyl-(1->3)-N-acetyl-beta-D-galactosaminyl-(1->4)-[N-acetyl-alpha-neuraminosyl-(2->8)-N-acetyl-alpha-neuraminosyl-(2->3)]-beta-D-galactosyl-(1->4)-beta-D-glucosyl-(11')-ceramide(2-)), from SwissLipids.
SMILES: [C@@]1(O[C@]([C@@H]([C@H](C1)O)NC(C)=O)([C@@H]([C@@H](CO)O)O)[H])(C([O-])=O)O[C@@H]([C@H]([C@@]2(O[C@](C[C@H](O)[C@H]2NC(=O)C)(C([O-])=O)O[C@H]3[C@H]([C@H](O[C@H]([C@@H]3O)O[C@@H]4[C@H](O[C@H]([C@@H]([C@H]4O)O)OC[C@@H]([C@@H](/C=C/CCCCCCCCCCCCCCC)O)NC(=O)*)CO)CO)O[C@H]5[C@@H]([C@H]([C@H]([C@H](O5)CO)O)O[C@@H]6O[C@@H]([C@@H]([C@@H]([C@H]6O[C@@H]7O[C@H]([C@H]([C@H]([C@@H]7O)O)O)C)O[C@H]8O[C@@H]([C@@H]([C@@H]([C@H]8O)O)O)CO)O)CO)NC(C)=O)[H])O)CO

The entry described above is Ganglioside Gal(Fuc)-GD1b(d20:1(4E)).